MNXR104169: N-acetylglucosamine-3-sulfatase, lysosomal

Reaction: Heparan sulfate, degradation product 17 (MNXM11761) + H2O (WATER) = Heparan sulfate, degradation product 18 (MNXM11762) + sulfate (MNXM58)
Not balanced or not checked.
Compounds:
- Heparan sulfate, degradation product 17 (MNXM11761; biggM:hs_deg17)
- H2O (WATER; mnx:WATER), H2O, charge 0, SMILES [H]O[H]
- Heparan sulfate, degradation product 18 (MNXM11762; biggM:hs_deg18)
- sulfate (MNXM58; chebi:16189), O4S, charge -2, SMILES O=S(=O)([O-])[O-]

The same reaction in each source database:
- BiGG S3TASE2ly (N-acetylglucosamine-3-sulfatase, lysosomal): H+ + Heparan sulfate, degradation product 18 + Sulfate = H2O H2O + Heparan sulfate, degradation product 17
